MNXR173716: nicotinate:cytochrome 6-oxidoreductase (hydroxylating)

Reaction: nicotinate + 2 Ferricytochrome + H2O = 2 Ferrocytochrome + 6-hydroxynicotinate
Not balanced or not checked.
Compounds:
- nicotinate (MNXM274; chebi:32544), C6H4NO2, charge -1, SMILES O=C([O-])C1=CN=CC=C1
- Ferricytochrome (MNXM91585; seedM:cpd00685)
- H2O (WATER; mnx:WATER), H2O, charge 0, SMILES [H]O[H]
- Ferrocytochrome (MNXM5750; hmdb:HMDB0012947), C33H32FeN4O4, charge 2, SMILES C=CC1=C2C=C3C(C)=C(C)C4=[N+]3[Fe]35N6C(=C4)C(C)=C(CCC(=O)O)C6=CC4=[N+]3C(=CC(=C1C)N25)C(C)=C4CCC(=O)O
- 6-hydroxynicotinate (MNXM773; chebi:57664), C6H4NO3, charge -1, SMILES O=C([O-])C1=CC=C(O)N=C1
EC numbers: 1.17.2.1 (nicotinate dehydrogenase (cytochrome))

The same reaction in each source database:
- ModelSEED rxn16315 (nicotinate:cytochrome 6-oxidoreductase (hydroxylating); R09473): H2O + Niacin + 2 Ferricytochrome = 2 H+ + 2 Ferrocytochrome + 6-Hydroxynicotinate
